BMS1: pathway-derived functional interactions
Reactome functional interaction network. Organism: Homo sapiens.

- BMS1 is acted on by [activation, catalysis] EXOSC10, EXOSC5, MTREX, XRN2.
- BMS1 is acted on by [activation, same complex, shared input] FCF1, HEATR1, NOL11, NOL6, RPS14, RPS2, RPS6, RPS7, RPS9, RRP36, RRP7A, UTP15, UTP18, UTP4, WDR43, WDR75.
- BMS1 is acted on by [activation] BOP1, FTSJ3, NCL, NIP7, NOL12, RBM28, RPS11, RPS13, RPS15A, RPS16, RPS23, RPS24, RPS27, RPS27L, RPS28, RPS3A, RPS5, RPS8, RRP1.
- BMS1 is acted on by [catalysis] C1D, EXOSC1, EXOSC2, EXOSC3, EXOSC4, EXOSC6, EXOSC7, EXOSC8, EXOSC9, MPHOSPH6.
- BMS1 is functionally linked, without direction, to [same complex] DCAF13, DDX47, DDX49, DDX52, DHX37, EMG1, FBL, IMP3, IMP4, KRR1, MPHOSPH10, NOC4L, NOP14, NOP56, NOP58, PDCD11, PWP2, RCL1, RRP9, SNU13, TBL3, UTP11, UTP14A, UTP20, UTP25, UTP3, UTP6, WDR3, WDR36, WDR46.